MNXR163411: (E)-omega-(methylthio)alkananaldoxime,[reduced NADPH---hemoprotein reductase]:oxygen oxidoreductase (N-hydroxylating)

Reaction: glutathione (MNXM490899) + an omega-(methylsulfanyl)-(E)-alkanal oxime (MNXM491482) + [Reduced NADPH---hemoprotein reductase] (MNXM728239) + O2 (MNXM735438) = [Oxidized NADPH---hemoprotein reductase] (MNXM729103) + an (E)-1-(glutathione-S-yl)-omega-(methylsulfanyl)alkylhydroximate (MNXM730804) + 2 H2O (WATER)
Not balanced or not checked.
EC numbers: 1.14.14.43 ((methylsulfanyl)alkanaldoxime N-monooxygenase)

The same reaction in each source database:
- KEGG R11650 ((E)-omega-(methylthio)alkananaldoxime,[reduced NADPH---hemoprotein reductase]:oxygen oxidoreductase (N-hydroxylating)): omega-(Methylthio)-(E)-alkanal oxime + [Reduced NADPH---hemoprotein reductase] + Glutathione + Oxygen <=> (E)-1-(Glutathione-S-yl)-omega-(methylthio)alkylhydroximate + [Oxidized NADPH---hemoprotein reductase] + 2 H2O
